kat2b (ZFIN:ZDB-GENE-060503-207)
Organism: Danio rerio
Type: Gene Ontology causal activity model

Annotated activities:
- kat2b acts causally upstream of or within limb development [mutant phenotype: PMID 29174768]
- kat2b acts causally upstream of or within heart development [mutant phenotype: PMID 29174768]
- kat2b acts causally upstream of or within bone morphogenesis [mutant phenotype: PMID 30424580]